# RbsR regulon

Organism: Geobacillus kaustophilus HTA426
Source: RegPrecise 3
Regulator type: Transcription factor
Regulation mode: repressor
Size: 6 genes in 1 operons
Method: comparative genomics reconstruction; positions are relative to the first gene's start codon

Regulated operons:
- rbsR-rbsK-rbsD-rbsA-rbsC-rbsB. Site: ATGTGTAACCGGTTACACAT at -43 (score 6.8). Genes: rbsR (GK3231): Transcriptional repressor of ribose utilization, LacI family; rbsK (GK3230): Ribokinase (EC 2.7.1.15); rbsD (GK3229): D-ribose pyranase (D-ribose mutarotase) (EC 5.5.1.n1); rbsA (GK3228): Ribose ABC transport system, ATP-binding protein RbsA (TC 3.A.1.2.1); rbsC (GK3227): Ribose ABC transport system, permease protein RbsC (TC 3.A.1.2.1); rbsB (GK3226): Ribose ABC transport system, periplasmic ribose-binding protein RbsB (TC 3.A.1.2.1).

Biological process: Ribose utilization
Effector: Ribose
Regulator family: LacI
Regulator locus tag: GK3231
Regulog: RbsR - Bacillales
